Automatic matches of the figure's words to Homo sapiens gene names (unchecked): RAD52, MLH1, MSH2, UBA1, UBA7, MTOR, AXL, EGFR, BAP1, CCND2, CCNB1, CDKN2A, LDHA, PDK1, HK2, HK1
Automatic matches of the figure's words to Mus musculus gene names (unchecked): Rad52, Mlh1, Msh2, Uba1, Uba7, Mtor, Axl, Egfr, Bap1, Ccnd2, Ccnb1, Cdkn2a, Ldha, Pdk1, Hk2, Hk1, gs, Gs

Caption: (A) Tumor hypoxia model of pleural mesothelioma: hypoxia arising in solid tumor tissue regions most distant from the vasculature. (B) Hypoxic cancer cells switch on target genes involved in cell proliferation, DNA damage, metabolism, proteolysis, and angiogenesis pathways leading to cancer cell survival and metastasis. Indicated genes in each pathway are specific to mesotheliomas but also found in other cancers.
Paper: Switching off malignant mesothelioma: exploiting the hypoxic microenvironment. Noushin Nabavi, et al. Genes Cancer. 2016 Nov;7(11-12):340-354. PMC5302036, F3
Pathway figure: Switching off malignant mesothelioma: exploiting the hypoxic microenvironment
